# AT5G49770
Organism: Arabidopsis thaliana

Ligands in cell-cell communication lists:
AT1G02810: listed by PlantPhoneDB; from STRING
BGLU15 (Beta-glucosidase 15): listed by PlantPhoneDB; from STRING
PAP3 (Purple acid phosphatase 3): listed by PlantPhoneDB; from IntAct